Pcolce2 (MGI:MGI:1923727)
GO-CAM causal activity model. Organism: Mus musculus.

Annotated activities:
- Pcolce2 has collagen binding [sequence orthology: PMID 12393877]
- Pcolce2 has heparin binding [sequence orthology: PMID 12393877]
- Pcolce2 acts causally upstream of or within cellular response to leukemia inhibitory factor [expression pattern: PMID 20439489]
- Pcolce2 has peptidase activator activity [sequence orthology: PMID 12393877]